(2S)-methylmalonyl-CoA:malonyl-CoA malonyltransferase (10-deoxymethynolide forming)
KEGG reaction R06458

[Equation]
5 (S)-Methylmalonyl-CoA + Malonyl-CoA + 5 NADPH + 5 H+ <=> 10-Deoxymethynolide + 6 CoA + 6 CO2 + 5 NADP+ + 2 H2O

[Compounds]
  H2O (C00001, H2O)
  NADPH (C00005, C21H30N7O17P3)
  NADP+ (C00006, C21H29N7O17P3)
  CoA (C00010, C21H36N7O16P3S)
  CO2 (C00011, CO2)
  H+ (C00080, H)
  Malonyl-CoA (C00083, C24H38N7O19P3S)
  (S)-Methylmalonyl-CoA (C00683, C25H40N7O19P3S)
  10-Deoxymethynolide (C11993, C17H28O4)

[Substrate-product pairs]
  NADPH / NADP+ (RC00001)
  CoA / Malonyl-CoA (RC00004)
  CoA / (S)-Methylmalonyl-CoA (RC00004)
  (S)-Methylmalonyl-CoA / 10-Deoxymethynolide (RC02829)
  (S)-Methylmalonyl-CoA / 10-Deoxymethynolide (RC02830)
  (S)-Methylmalonyl-CoA / 10-Deoxymethynolide (RC02831)
  (S)-Methylmalonyl-CoA / 10-Deoxymethynolide (RC02910)
  Malonyl-CoA / 10-Deoxymethynolide (RC02911)
  (S)-Methylmalonyl-CoA / 10-Deoxymethynolide (RC02915)

[Pathways]
  Biosynthesis of 12-, 14- and 16-membered macrolides (map00522)
  Metabolic pathways (map01100)
  Biosynthesis of secondary metabolites (map01110)

[Modules]
  Pikromycin/methymycin biosynthesis, methylmalonyl-CoA + malonyl-CoA => narbonolide/10-deoxymethynolide => pikromycin/methymycin (M00776)

[Enzymes]
  10-deoxymethynolide synthase (EC 2.3.1.239)

[Orthologs]
  narbonolide/10-deoxymethynolide synthase (pikAI, K16000)
  narbonolide/10-deoxymethynolide synthase (pikAII, K16001)
  narbonolide/10-deoxymethynolide synthase (pikAIII, K16002)

[Comment]
  type I polyketide synthase,PikA1-3

[Cross-references]
  RHEA: 43059
